Possible Homo sapiens genes, matched automatically to the figure's text: RAD18, USP1, PCNA
Possible Mus musculus genes, matched automatically to the figure's text: Rep1, Rad18, Usp1, Pcna

Caption: Model for the role of Spartan in DNA damage tolerance. We suggest that at the stalled replication fork, the Rad6-Rad18-dependent PCNA ubiquitylation and the USP1-dependent PCNA deubiquitylation are dynamic processes, of which balance determines the life-time of ubiquitin-PCNA and the choice of fork rescue mechanism. In the absence of ubiquitin-PCNA, replication fork can be rescued by recombination-dependent mechanisms, which, however, have a potential for DNA rearrangements. In the presence of ubiquitin-conjugated-PCNA, damage bypass or template switching can provide replication through the lesion without the formation of a DSB intermediate. Spartan can provide one regulatory level by binding to ubiquitin-modified PCNA, which protects against PCNA deubiquitylation by USP1. Thus, Spartan can channel the reviving of stalled replication from a recombination-dependent pathway that does not require PCNA ubiquitylation to PCNA ubiquitylation-dependent translesion synthesis or PCNA polyubiquitylation-dependent template switching pathways.
Paper: Characterization of human Spartan/C1orf124, an ubiquitin-PCNA interacting regulator of DNA damage tolerance. Szilvia Juhasz, et al. Nucleic Acids Res. 2012 Nov;40(21):10795-10808. PMC3510514, F6
Pathway figure: Model for the role of Spartan in DNA damage tolerance
